Aberrant Notch Signaling Pathway as a Potential Mechanism of Central Precocious Puberty
Aberrant Notch Signaling Pathway as a Potential Mechanism of Central Precocious Puberty. Young Suk Shim, et al. Int J Mol Sci. 2022 Mar;23(6):3332. PMC8950842, F1

Schematic illustration of the hypothalamic–pituitary–gonadal axis. This figure illustrates the neural network regulating GnRH neurons.
